streptozotocin biosynthetic gene cluster from Streptomyces achromogenes subsp. streptozoticus (MIBiG BGC0002313)

Organism: Streptomyces achromogenes subsp. streptozoticus (NCBI taxon 285532)
Biosynthetic class: other
Locus: MK303572.1, positions 1-9914. Evidence linking the locus to the compound: Enzymatic assays; Knock-out studies
Annotation: completeness unknown, quality questionable.

Compounds
streptozotocin: SMILES CN(N=O)C(=O)N[C@H]1C(O)O[C@H](CO)[C@@H](O)[C@@H]1O; database ids npatlas:NPA032744

Genes, in cluster order
sznA (QBA82197.1; 197 aa, + strand): RNA polymerase sigma-70 factor. predicted role: regulatory
sznB (QBA82198.1; 266 aa, + strand): O6-methylguanine-DNA--protein-cysteine methyltransferase
sznC (QBA82199.1; 181 aa, + strand): methylated-DNA-[protein]-cysteine S methyltransferase
sznD (QBA82200.1; 255 aa, + strand): Fe(II)-2-oxoglutarate-dependent oxygenase family protein
sznE (QBA82201.1; 361 aa, + strand): methyltransferase domain-containing protein. predicted role: biosynthetic, additional; domains PCMT
sznF (QBA82202.1; 471 aa, + strand): iron-containing redox enzyme
sznG (QBA82203.1; 124 aa, + strand): rieske domain-containing protein
sznH (QBA82204.1; 416 aa, + strand): ATP-grasp domain-containing protein. predicted role: biosynthetic, additional; domains ATP-grasp_3, ATP-grasp
sznI (QBA82205.1; 431 aa, + strand): MFS transporter. predicted role: transport
sznJ (QBA82206.1; 318 aa, + strand): alpha/beta hydrolase. predicted role: biosynthetic, additional

References: PMID 30728519